A-kinase anchor protein 12
KEGG ortholog K16528
Symbol: AKAP12

Functional classification:
* KEGG Orthology (KO) > Not Included in Pathway or Brite > Unclassified: signaling and cellular processes > Signaling proteins

Genes in model organisms:
* Homo sapiens (human): AKAP12
* Mus musculus (house mouse): Akap12
* Rattus norvegicus (rat): Akap12
* Danio rerio (zebrafish): akap12a, akap12b

Cross-references:
* GO: 0051018

References:
* Yildirim M et al. AKAP12/Gravin gene expression in colorectal cancer: clinical importance and review of the literature. J BUON 18:635-40 (2013)
